Organism: Haloquadratum walsbyi (strain DSM 16790 / HBSQ001)

Member: Thiamine thiazole synthase, gene thi4 (HQ_1276A), UniProt Q18KP1, EC 2.4.2.60
  [ADP-thiazole synthase]-L-cysteine + glycine + NAD(+) = [ADP-thiazole synthase]-dehydroalanine + ADP-5-ethyl-4-methylthiazole-2-carboxylate + nicotinamide + 3 H2O + 2 H(+) [RHEA:55708]
  Cofactors: Fe(2+)
  Function: Involved in biosynthesis of the thiamine precursor thiazole. Catalyzes the conversion of NAD and glycine to adenosine diphosphate 5-(2-hydroxyethyl)-4-methylthiazole-2-carboxylic acid (ADT), an adenylated thiazole intermediate. The reaction includes an iron-dependent sulfide transfer from a conserved cysteine residue of the protein to a thiazole intermediate. The enzyme can only undergo a single turnover, which suggests it is a suicide enzyme.
  Evidence for the pathway: by sequence model

Sub-pathway: 4-methyl-5-(2-phosphoethyl)-thiazole from 5-(2-hydroxyethyl)-4-methylthiazole
Step 1 of 1: Hydroxyethylthiazole kinase, gene thiM (HQ_2656A), UniProt Q18GX8, EC 2.7.1.50
  5-(2-hydroxyethyl)-4-methylthiazole + ATP = 4-methyl-5-(2-phosphooxyethyl)-thiazole + ADP + H(+) [RHEA:24212]
  Cofactors: Mg(2+)
  Evidence for the pathway: by sequence model

Sub-pathway: thiamine phosphate from 4-amino-2-methyl-5-diphosphomethylpyrimidine and 4-methyl-5-(2-phosphoethyl)-thiazole
Step 1 of 1: Thiamine-phosphate synthase, gene thiE (HQ_2655A), UniProt Q18GX9, EC 2.5.1.3
  2-[(2R,5Z)-2-carboxy-4-methylthiazol-5(2H)-ylidene]ethyl phosphate + 4-amino-2-methyl-5-(diphosphooxymethyl)pyrimidine + 2 H(+) = thiamine phosphate + CO2 + diphosphate [RHEA:47844]
  2-(2-carboxy-4-methylthiazol-5-yl)ethyl phosphate + 4-amino-2-methyl-5-(diphosphooxymethyl)pyrimidine + 2 H(+) = thiamine phosphate + CO2 + diphosphate [RHEA:47848]
  4-methyl-5-(2-phosphooxyethyl)-thiazole + 4-amino-2-methyl-5-(diphosphooxymethyl)pyrimidine + H(+) = thiamine phosphate + diphosphate [RHEA:22328]
  Cofactors: Mg(2+)
  Evidence for the pathway: by sequence model

Pathway: thiamine diphosphate biosynthesis (cofactor biosynthesis) in Haloquadratum walsbyi (strain DSM 16790 / HBSQ001).
